MNXR182766: TrnRxn_cpd26500

Reaction: sodium dihydrogenphosphate [side 1] = sodium dihydrogenphosphate [side 2]
Mass and charge balanced. Transport between compartments.

The same reaction in each source database:
- ModelSEED rxn39159 (TrnRxn_cpd26500): monobasic sodium phosphate [inside] = monobasic sodium phosphate [outside]
